Mechanism of the effect of Tim-3 on IFNG production by NK and CD4+ T cells
The inhibitory receptor Tim-3 fails to suppress IFN-γ production via the NFAT pathway in NK-cell, unlike that in CD4+ T cells. Xiaowen Yu, et al. BMC Immunol. 2021;22:25. PMC8034152, F7

The mechanism of the effect of Tim-3 on IFN-γ production by NK and CD4+ T cells. Tim-3 can inhibit ERK and NFκB p65 signaling; however, it fails to inhibit the NFAT pathway, which is a major pathway promoting IFN-γ production by NK cells. Thus the production of IFN-γ in NK cells can be maintained via the NFAT pathway

Text mining of the figure suggests these Homo sapiens genes: HAVCR2, IL15, IL12A, IL12B, EPHB2, MAPK1, MAPK3, NFATC1, NFATC2, NFATC3, NFATC4, NFAT5, NFKB1, RELA, RELB, REL, NFKB2, CD4
